Reaction class: C6a-C8x:O6a+O6a+*-*+*+C8x:C8y-C8y; C8y-C8y:O1a+*-*+C8x:C8x+C8y-C8x+C8y
KEGG reaction class RC01697 (atom-type changes at the reaction centre, the different atoms and the matched atoms)

Substrate-product pairs
* 2-Naphthaldehyde / 4-Formylsalicylic acid

Reactions
* 2-Naphthaldehyde <=> 4-Formylsalicylic acid (R06929)

Pathways
* Naphthalene degradation (rn00626)
* Microbial metabolism in diverse environments (rn01120)
